COPG2: pathway-derived functional interactions
Reactome functional interaction network. Organism: Homo sapiens.

- COPG2 is functionally linked, without direction, to [same complex, shared input] ACTR10, ACTR1A, ANK1, ANK2, ANK3, ARF4, ARFGAP1, ARFGAP2, ARFGAP3, BET1, BET1L, BNIP1, CAPZA1, CAPZA2, CAPZA3, CAPZB, CD55, CD59, CENPE, COG1, COG2, COG3, COG4, COG5, COG6, COG7, COG8, DCTN1, DCTN2, DCTN3, DCTN4, DCTN5, DCTN6, DYNC1H1, DYNC1I1, DYNC1I2, DYNC1LI1, DYNC1LI2, DYNLL1, DYNLL2, FOLR1, GBF1, GOLGA2, GOLGB1, GORASP1, GOSR1, GOSR2, INS, KDELR1, KDELR2, KDELR3, KIF11, KIF15, KIF18A, KIF22, KIF23, KIF26A, KIF2A, KIF2B, KIF2C, KIF3A, KIF3B, KIF3C, KIF4A, KIF4B, KIF5A, KIFAP3, KLC1, KLC2, NBAS, RAB1B, RACGAP1, RINT1, SEC22B, SPTA1, SPTAN1, SPTB, SPTBN1, SPTBN2, SPTBN4, SPTBN5, STX18, STX5, SURF4, TMED10, TMED2, TMED3, TMED7, TMED9, TMEM115, USE1, USO1, YKT6, ZW10.
- COPG2 is functionally linked, without direction, to [same complex] ARCN1, COPA, COPB1, COPB2, COPE, COPZ1, COPZ2.